Pathway: glycolysis
Organism: Bradyrhizobium sp. (strain ORS 278)

Class: Carbohydrate degradation

Sub-pathway: D-glyceraldehyde 3-phosphate from glycerone phosphate
Step 1 of 1: Triosephosphate isomerase, gene tpiA (BRADO4107), UniProt A4YVD3, EC 5.3.1.1
  D-glyceraldehyde 3-phosphate = dihydroxyacetone phosphate [RHEA:18585]
  Location: Cytoplasm
  Function: Involved in the gluconeogenesis. Catalyzes stereospecifically the conversion of dihydroxyacetone phosphate (DHAP) to D-glyceraldehyde-3-phosphate (G3P).
  Evidence for the pathway: by sequence model

Sub-pathway: pyruvate from D-glyceraldehyde 3-phosphate
Step 3 of 5: 2,3-bisphosphoglycerate-dependent phosphoglycerate mutase, gene gpmA (BRADO0157), UniProt A4YJP8, EC 5.4.2.11
  (2R)-2-phosphoglycerate = (2R)-3-phosphoglycerate [RHEA:15901]
  Evidence for the pathway: by sequence model
Step 4 of 5: Enolase, gene eno (BRADO4094), UniProt A4YVC0, EC 4.2.1.11
  (2R)-2-phosphoglycerate = phosphoenolpyruvate + H2O [RHEA:10164]
  Cofactors: Mg(2+)
  Location: Cytoplasm. Secreted. Cell surface
  Function: Catalyzes the reversible conversion of 2-phosphoglycerate (2-PG) into phosphoenolpyruvate (PEP). It is essential for the degradation of carbohydrates via glycolysis.
  Evidence for the pathway: by sequence model
